guanosine phosphorylase
EC 2.4.2.15
Class: Transferases > Glycosyltransferases > Pentosyltransferases
Systematic name: guanosine:phosphate alpha-D-ribosyltransferase

Reaction:
  guanosine + phosphate = guanine + alpha-D-ribose 1-phosphate

Reactions in KEGG:
  Inosine + Orthophosphate <=> Hypoxanthine + alpha-D-Ribose 1-phosphate (R01863)
  Guanosine + Orthophosphate <=> Guanine + alpha-D-Ribose 1-phosphate (R02147)

Substrates:
  guanosine; phosphate

Products:
  guanine; alpha-D-ribose 1-phosphate

Pathways:
  Purine metabolism (map00230)
  Metabolic pathways (map01100)

Comment:
  Also acts on deoxyguanosine.

Orthologs:
  guanosine phosphorylase (K26212)
  guanosine phosphorylase (K26211)

History:
  EC 2.4.2.15 created 1965

References:
  YAMADA EW. The phosphorolysis of nucleosides by rabbit bone marrow. J Biol Chem 236:3043-6 (1961) PMID:14008731
